Organism: Bartonella bacilliformis (strain ATCC 35685 / KC583 / Herrer 020/F12,63)

Sub-pathway: L-glutamate 5-semialdehyde from L-glutamate
Step 2 of 2: Gamma-glutamyl phosphate reductase, gene proA (BARBAKC583_0319), UniProt A1URN6, EC 1.2.1.41
  L-glutamate 5-semialdehyde + phosphate + NADP(+) = L-glutamyl 5-phosphate + NADPH + H(+) [RHEA:19541]
  Location: Cytoplasm
  Evidence for the pathway: by sequence model

Pathway: L-proline biosynthesis (amino-acid biosynthesis) in Bartonella bacilliformis (strain ATCC 35685 / KC583 / Herrer 020/F12,63).
